Target: MYBL2
Organism: Homo sapiens
Identifier: P10244
Protein name: Myb-related protein B

Regulation collected from pathway and interaction resources:
1. CDK2 (Cyclin-dependent kinase 2) activates MYBL2 [BioGRID, HINT, HPRD, HPRD-phos, NetworKIN, PhosphoPoint, PhosphoSite, RLIMS-P, SIGNOR, Wang, dbPTM, iPTMnet, phosphoELM; PMID 10095772, 10593981, 11264176, 20068231, 9840932, 15302935, 17081983, 17570479, 32979888]
2. E2F3 (Transcription factor E2F3) activates (majority of sources) or inhibits MYBL2 [ACSN, HINT, Lit-BM-17, SPIKE; PMID 10733529, 10766737, 8760872, 12748276, 17159899, 18319725]
3. E2F1 (Transcription factor E2F1) inhibits (majority of sources) or activates MYBL2 [ACSN, SPIKE; PMID 10766737, 8760872, 16299810, 18319725]
4. E2F4 (Transcription factor E2F4) inhibits MYBL2 [ACSN, SPIKE, Wang; PMID 10766737, 8760872, 8334989, 17159899]
5. CCNA2+CDK2 complex activates MYBL2 [SIGNOR, SPIKE; PMID 9840932, 10095772, 9094315]
6. RBL1 (Retinoblastoma-like protein 1) inhibits MYBL2 [HPRD, SPIKE, Wang; PMID 12439743, 12947099, 16189514]
7. E2F2 (Transcription factor E2F2) activates MYBL2 [ACSN, SPIKE; PMID 10766737, 18319725]
8. SKP2 (S-phase kinase-associated protein 2) inhibits MYBL2 [HPRD, SIGNOR, SPIKE; PMID 10871850, 16189514]
9. CCNE1 (G1/S-specific cyclin-E1) activates MYBL2 [HPRD, Wang; PMID 9012818]
10. CDK9 (Cyclin-dependent kinase 9) acts on MYBL2 [HPRD, PhosphoPoint; PMID 10656684]
11. CUL1+FBXW7+RBX1+SKP1 complex inhibits MYBL2 [SPIKE; PMID 10871850]
12. PARP1 (Poly [ADP-ribose] polymerase 1) activates MYBL2 [HPRD, Wang; PMID 10744766]
13. ZMYM2 (Zinc finger MYM-type protein 2) activates MYBL2 [SIGNOR; PMID 32439918]
14. Signalling regulators without a cited paper, each acts on MYBL2: CSNK2A1 [PhosphoSite, iPTMnet]
15. Signalling regulators without a cited paper, each inhibits MYBL2: RBL2, TFDP2 [Wang]
16. E2F1 (Transcription factor E2F1) induces transcription of MYBL2 [ARACNe-GTEx, ENCODE-proximal, ExTRI, FANTOM4, KEGG, NTNU.Curated, SIGNOR, TRRUST, DoRothEA confidence A; PMID 14618416, 16299810]
17. E2F4 (Transcription factor E2F4) represses transcription of MYBL2 [DoRothEA-A, ExTRI, HTRIdb, KEGG, NTNU.Curated, PAZAR, ReMap, DoRothEA confidence A; PMID 17531812, 8806697]
18. MYBL2 (Myb-related protein B) induces transcription of MYBL2 [NTNU.Curated, TRRUST, DoRothEA confidence D; PMID 15922873, 8910512]
19. TFDP1 (Transcription factor Dp-1) induces transcription of MYBL2 [ARACNe-GTEx, ExTRI, ReMap, SIGNOR, TRRUST, DoRothEA confidence A; PMID 14618416, 8806697]
20. CTNNB1 (Catenin beta-1) represses transcription of MYBL2 [TFactS; PMID 16959035]
21. MYC (Myc proto-oncogene protein) induces transcription of MYBL2 [DoRothEA-A, HTRI, HTRIdb, RegNetwork, TRED, DoRothEA confidence A; PMID 12695333]
22. MYCN (N-myc proto-oncogene protein) induces transcription of MYBL2 [TRRUST, DoRothEA confidence D; PMID 21304178]
23. SP1 (Transcription factor Sp1) induces transcription of MYBL2 [ExTRI, HOCOMOCO, NTNU.Curated, RegNetwork, TRED, TRRUST, DoRothEA confidence A; PMID 15922873]
24. hsa-miR-149* targets the mRNA of MYBL2 [miRTarBase; PMID 20623644]
25. hsa-miR-30e-5p;hsa-miR-30e targets the mRNA of MYBL2 [miRTarBase; PMID 21187425]
26. Phosphorylation at Thr18 by CSNK2A1 [PhosphoSite]
27. Phosphorylation at Thr266 by CDK2 [HPRD, KEA, PhosphoSite, SIGNOR, phosphoELM; PMID 10593981, 20068231, 17081983]
28. Phosphorylation at Ser283 by CDK2 [KEA; PMID 10593981]
29. Phosphorylation at Ser393 by CDK2 [HPRD, KEA, PhosphoSite, SIGNOR, phosphoELM; PMID 10593981, 15302935]
30. Phosphorylation at Thr405 by CDK2 [HPRD, KEA, PhosphoSite, SIGNOR; PMID 10593981]
31. Phosphorylation at Thr440 by CDK2 [HPRD, KEA, SIGNOR, dbPTM; PMID 10095772]
32. Phosphorylation at Thr444 by CDK2 [HPRD, KEA, SIGNOR, dbPTM, phosphoELM; PMID 9840932, 17570479, 10095772]; CCNA2 [SIGNOR; PMID 9840932]
33. Phosphorylation at Ser452 by CDK2 [HPRD, KEA, PhosphoSite, SIGNOR; PMID 10593981]
34. Phosphorylation at Thr487 by CDK2 [HPRD, KEA, PhosphoSite, SIGNOR, dbPTM, phosphoELM; PMID 9840932]; CCNA2 [SIGNOR; PMID 9840932]
35. Phosphorylation at Thr494 by CDK2 [HPRD, KEA, PhosphoSite, RLIMS-P, SIGNOR, dbPTM, phosphoELM; PMID 9840932, 17570479, 10095772]; CCNA2 [SIGNOR; PMID 9840932]
36. Phosphorylation at Thr515 by CDK2 [HPRD, KEA, SIGNOR; PMID 10593981]
37. Phosphorylation at Thr518 by CDK2 [HPRD, KEA, PhosphoSite, SIGNOR; PMID 10593981]
38. Phosphorylation at Thr520 by CDK2 [HPRD, KEA, PhosphoSite, SIGNOR, dbPTM; PMID 10095772, 10593981]
39. Phosphorylation at Ser577 by CDK2 [HPRD, KEA, PhosphoSite, SIGNOR, dbPTM, phosphoELM; PMID 9840932, 17570479, 10095772]; CCNA2 [SIGNOR; PMID 9840932]
40. Phosphorylation at Ser581 by CDK2 [KEA; PMID 10593981, 11264176, 9840932]
41. Binding partners, no direction known: CCNA1 [HINT, HPRD, SPIKE; PMID 10593981, 11264176, 16189514]; CDC34 [HPRD, SPIKE; PMID 10871850, 16189514]; CREBBP [BioGRID, HPRD; PMID 11423988]; LIN54 [HINT, KEGG, SPIKE; PMID 17531812, 19725879]; LIN9 [HINT, HPRD, IntAct, SPIKE; PMID 17098733, 17159899, 17531812, 25917549, 30224471, 33961781]; MYBL2 [HINT, HPRD, Lit-BM-17; PMID 10544265, 30224471]; RBP3 [KEGG]; UBB [HPRD, SPIKE; PMID 10871850, 16189514]; ZNF622 [HPRD, SPIKE; PMID 12645566, 16189514]

Intercellular roles and location: intracellular